RHEA:40191: (3R)-hydroxyoctanoyl-CoA + NAD(+) = 3-oxooctanoyl-CoA + NADH + H(+)

Left side:
- (3R)-hydroxyoctanoyl-CoA [(R)-3-hydroxyoctanoyl-CoA(4−)]: CHEBI:74279; formula C29H46N7O18P3S, charge -4; SMILES CCCCC[C@@H](O)CC(=O)SCCNC(=O)CCNC(=O)[C@H](O)C(C)(C)COP(=O)([O-])OP(=O)([O-])OC[C@H]1O[C@@H](n2cnc3c(N)ncnc32)[C@H](O)[C@@H]1OP(=O)([O-])[O-]
- NAD(+) [NAD(1−)]: CHEBI:57540; formula C21H26N7O14P2, charge -1; SMILES NC(=O)c1ccc[n+]([C@@H]2O[C@H](COP(=O)([O-])OP(=O)([O-])OC[C@H]3O[C@@H](n4cnc5c(N)ncnc54)[C@H](O)[C@@H]3O)[C@@H](O)[C@H]2O)c1
Right side:
- 3-oxooctanoyl-CoA [3-oxooctanoyl-CoA(4−)]: CHEBI:62619; formula C29H44N7O18P3S, charge -4; SMILES CCCCCC(=O)CC(=O)SCCNC(=O)CCNC(=O)[C@H](O)C(C)(C)COP(=O)([O-])OP(=O)([O-])OC[C@H]1O[C@@H](n2cnc3c(N)ncnc32)[C@H](O)[C@@H]1OP(=O)([O-])[O-]
- NADH [NADH(2−)]: CHEBI:57945; formula C21H27N7O14P2, charge -2; SMILES NC(=O)C1=CN([C@@H]2O[C@H](COP(=O)([O-])OP(=O)([O-])OC[C@H]3O[C@@H](n4cnc5c(N)ncnc54)[C@H](O)[C@@H]3O)[C@@H](O)[C@H]2O)C=CC1
- H(+) [hydron]: CHEBI:15378; formula H, charge 1; SMILES [H+]
Reaction SMILES (left to right): CCCCC[C@@H](O)CC(=O)SCCNC(=O)CCNC(=O)[C@H](O)C(C)(C)COP(=O)([O-])OP(=O)([O-])OC[C@H]1O[C@@H](N2C=NC3=C2N=CN=C3N)[C@H](O)[C@@H]1OP(=O)([O-])[O-].NC(=O)C1=CC=C[N+]([C@@H]2O[C@H](COP(=O)([O-])OP(=O)([O-])OC[C@H]3O[C@@H](N4C=NC5=C4N=CN=C5N)[C@H](O)[C@@H]3O)[C@@H](O)[C@H]2O)=C1>>CCCCCC(=O)CC(=O)SCCNC(=O)CCNC(=O)[C@H](O)C(C)(C)COP(=O)([O-])OP(=O)([O-])OC[C@H]1O[C@@H](N2C=NC3=C2N=CN=C3N)[C@H](O)[C@@H]1OP(=O)([O-])[O-].NC(=O)C1=CN([C@@H]2O[C@H](COP(=O)([O-])OP(=O)([O-])OC[C@H]3O[C@@H](N4C=NC5=C4N=CN=C5N)[C@H](O)[C@@H]3O)[C@@H](O)[C@H]2O)C=CC1.[H+]
Status: approved, chemically balanced.
Gene Ontology function: GO:0106386 (3R)-3-hydroxyacyl-CoA dehydrogenase (NAD+) activity
Specific form of: a medium-chain (3R)-hydroxyacyl-CoA + NAD(+) = a medium-chain 3-oxoacyl-CoA + NADH + H(+) (RHEA:78875)

Enzymes curated in Swiss-Prot (3 proteins, 3 organisms):
- Homo sapiens (Human): HSD17B4, Peroxisomal multifunctional enzyme type 2 (P51659; physiological direction left-to-right; experimental; PMID:9089413)
- Mus musculus (Mouse): Hsd17b4, Peroxisomal multifunctional enzyme type 2 (P51660; physiological direction left-to-right; by similarity)
- Rattus norvegicus (Rat): Hsd17b4, Peroxisomal multifunctional enzyme type 2 (P97852; physiological direction left-to-right; by similarity)

Literature: PMID:9089413
